Organism: Homo sapiens
Source: PhosphoSitePlus regulatory sites

Modified sites with a known effect (1):
- K216 sumoylation: LEYEDQYkDDNFGEG | process: DNA repair, induced | PMID 22751501

Protein: RAD21 (RAD21 cohesin complex component)
UniProt: O60216
